Organism: Bacillus cereus (strain B4264)

Sub-pathway: CTP from cytidine
Step 1 of 3: Uridine kinase, gene udk (BCB4264_A4500), UniProt B7HE15, EC 2.7.1.48
  uridine + ATP = UMP + ADP + H(+) [RHEA:16825]
  cytidine + ATP = CMP + ADP + H(+) [RHEA:24674]
  Location: Cytoplasm
  Evidence for the pathway: by sequence model

Pathway: CTP biosynthesis via salvage pathway (pyrimidine metabolism) in Bacillus cereus (strain B4264).
